MNXR137085: 5-aminopentanaote:H+ symport

Reaction: PMF [side 1] + 5-aminopentanoate [side 1] = PMF [side 2] + 5-aminopentanoate [side 2]
Mass and charge balanced. Transport between compartments.

The same reaction in each source database:
- MetaCyc TRANS-RXN-384 (5-aminopentanaote:H+ symport): 5-aminopentanoate [outside] + H+ [outside] <=> 5-aminopentanoate [inside] + H+ [inside]
- ModelSEED rxn12566 (5-Aminopentanoate transport via proton symport): H+ [outside] + 5-Aminopentanoate [outside] = H+ [inside] + 5-Aminopentanoate [inside]
- VMH 5APTNt2r: h [extracellular] + 5-Aminopentanoate [extracellular] => h [cytosol] + 5-Aminopentanoate [cytosol]
- VMH 5APTNt2rpp: h [periplasm] + 5-Aminopentanoate [periplasm] => h [cytosol] + 5-Aminopentanoate [cytosol]
